Relations of Homo sapiens ARHGEF26 in Comparative Toxicogenomics Database, through Pathway Commons
Pathway Commons computed the links between genes from records about chemicals. Many just mean that two genes share a chemical or a treatment in the cited papers.

ARHGEF26 has its expression controlled by NOG [PMID 27188386].
ARHGEF26 is affected by (-)-epigallocatechin 3-gallate [PMID 22079256]; 17beta-estradiol [PMID 19619570, 31614463, 32145629]; 2,3,7,8-tetrachlorodibenzodioxine [PMID 19619570, 19770486, 32109520]; CGP 52608 [PMID 28238834]; Copper [PMID 20971185]; Enterolactone [PMID 19167446]; FR900359 [PMID 37730182]; N(alpha)-methyl-L-tryptophan [PMID 31054353]; N-methyl-4-phenylpyridinium [PMID 24810058]; Nicotine [PMID 28065790]; S-(1,2-dichlorovinyl)-L-cysteine [PMID 35811015]; amphotericin B [PMID 20849824]; aristolochic acid A [PMID 33212167]; benzo[a]pyrene [PMID 27901495]; butanal [PMID 26079696]; caffeine [PMID 35688186]; chromium(6+) [PMID 30690063]; cisplatin [PMID 20849824, 27392435]; copper(II) sulfate [PMID 19549813]; coumestrol [PMID 19167446]; cyclophosphamide [PMID 20849824]; cyclosporin A [PMID 25562108]; dorsomorphin [PMID 27188386]; entinostat [PMID 27188386]; flavouring agent [PMID 28065790].
ARHGEF26 is affected by formaldehyde [PMID 27664576]; fulvestrant [PMID 31601247]; glycerol [PMID 28065790]; hydroquinone [PMID 31256213]; ivermectin [PMID 32959892]; methylmercury chloride [PMID 28001369]; phenylmercury acetate [PMID 26272509, 27188386]; potassium chromate [PMID 22079256, 22714537]; propane-1,2-diol [PMID 28065790]; sodium arsenite [PMID 34032870]; sunitinib [PMID 31533062]; tris(2-butoxyethyl) phosphate [PMID 29024780]; valproic acid [PMID 23179753, 25979313, 27188386, 28001369, 29154799].
ARHGEF26 is in a complex with RORA.